Reaction: H2O + HRE-664 <-> Substituted beta-amino acid (SABIO-RK)
MetaNetX Reaction: MNXR129524

Aeromonas hydrophila: beta-lactamase (EC 3.5.2.6).
  HRE-664 + H2O => Substituted beta-amino acid; rate law Michaelis-Menten; recombinant; pH 6.5, 30 °C; Km(HRE-664) 0.00014 ± 1e-05 M, kcat 10 s^-1, kcat/Km(HRE-664) 7.15e+04 M^-1 s^-1
Bacillus cereus: beta-lactamase (EC 3.5.2.6).
  HRE-664 + H2O => Substituted beta-amino acid; rate law Michaelis-Menten; recombinant; pH 6.5, 30 °C; kcat 10 s^-1, Km(HRE-664) 2.5e-05 ± 2e-06 M, kcat/Km(HRE-664) 4e+05 M^-1 s^-1
Stenotrophomonas maltophilia: beta-lactamase (EC 3.5.2.6), P52700. Source: Kinetic analysis of extension of substrate specificity with Xanthomonas maltophilia, Aeromonas hydrophila, and Bacillus cereus metallo-beta-lactamases (PMID 7695305).
  HRE-664 + H2O => Substituted beta-amino acid; rate law Michaelis-Menten; pH 6.5, 30 °C; Km(HRE-664) 2e-05 ± 2e-06 M, kcat/Km(HRE-664) 7.5e+04 M^-1 s^-1, kcat 1.5 s^-1